Caption: Phylogenetic Relationships of PAC1 and MP1 Homologs.Three major clades of PAC1 and MP1 homologs are apparent. The PAC1 clade consists of PAC1, AN11, and TTG1. The MP1 clade contains MP1, ATAN11A, and ATAN11B. A third clade consists of animal species within a grouping of non-plant species. The consensus unrooted tree is depicted, with leaf and branch lengths representing distance derived from maximum likelihood analysis. Leaves that were minimal in length have been exaggerated to emphasize position on branches. Five hundred trees were generated by bootstrapping. Number of trees supporting each branch point is as presented in the key, with the exception that branch points with <250 supporting trees are unmarked. The bar indicates a length representing 0.3 amino acid substitutions per site.
Paper: Mutations in the pale aleurone color1 Regulatory Gene of the Zea mays Anthocyanin Pathway Have Distinct Phenotypes Relative to the Functionally Similar TRANSPARENT TESTA GLABRA1 Gene in Arabidopsis thaliana. Charles C. Carey, et al. Plant Cell. 2004 Feb;16(2):450-464. PMC341916, F6
Pathway figure: Phylogenetic Relationships of PAC1 and MP1 Homologs.Three major clades of PAC1 and MP1 homologs are apparent
